Caption: The dual role of β-catenin in cell adhesion and transcriptional activation. β-Catenin (β) and plakoglobin (Pg) bind to cadherin adhesion receptors, and via α-catenin (α) they associate with the actin cytoskeleton to form AJs. When the Wnt signaling pathway is inactive, free β-catenin is degraded by a complex including glycogen synthase kinase (GSK), adenomatous polyposis coli (APC), and Axin, which phosphorylate β-catenin (PP). This protein complex recruits β-TrCP, which, together with Skp1, Cul1, and the E1 and E2 ubiquitination components, mediates the ubiquitination of β-catenin (Ub) and directs it to degradation by the 26S proteasome. The binding of Wnt to Frizzled (Frz) receptors activates Wnt signaling, and disheveled (Dsh) inhibits β-catenin phosphorylation by GSK. This results in β-catenin accumulation in the nucleus, where it complexes with T cell factor (TCF) and transactivates target genes such as Cyclin D1 and Myc. Modified from ref. .
Paper: The cadherin-catenin adhesion system in signaling and cancer. Maralice Conacci-Sorrell, et al. J Clin Invest. 2002 Apr 15;109(8):987-991. PMC150951, F1
Pathway figure: Dual role of Beta-catenin in cell adhesion and transcriptional activation
